A compound

Properties
Formula: C35H60N2O4
Exact mass: 572.4553
Mol weight: 572.86

Classification
Anatomical Therapeutic Chemical (ATC) classification > M MUSCULO-SKELETAL SYSTEM > M03 MUSCLE RELAXANTS > M03A MUSCLE RELAXANTS, PERIPHERALLY ACTING AGENTS > M03AC Other quaternary ammonium compounds > M03AC01 this compound
Drug groups > Musculo-skeletal system agent > DG02029  Muscle relaxant > DG01696  Peripherally-acting muscle relaxant > DG03117  Nondepolarizing neuromuscular blocking agent > DG00769  this compound
Drug groups > Musculo-skeletal system agent > DG01742  Quaternary ammonium compound type muscle relaxant > DG00769  this compound

This compound is Pancuronium.
KEGG compound C07551

Comment
ATC code: M03AC01
Drug group: DG00769

Cross-references
PubChem: 9754
ChEBI: 7907
J-GLOBAL: J312.489D
